lithocholic acid acetate
Tetraodon, Comparative Toxicogenomics Database, MeSH C502354

Interactions in context:
- lithocholic acid acetate binds to and results in increased activity of NR1H4 protein (PMID 21291553)
- lithocholic acid acetate binds to and results in increased activity of NR1I2 protein (PMID 21291553)
- lithocholic acid acetate binds to and results in increased activity of VDR protein (PMID 21291553)
